MNXR99452: Fatty acid electroneutral transport

Reaction: octadecanoate (MNXM236) [side 1] + Na(+) (MNXM27) [side 1] = octadecanoate (MNXM236) [side 2] + Na(+) (MNXM27) [side 2]
Mass and charge balanced. Transport between compartments.
Compounds:
- octadecanoate (MNXM236; chebi:25629), C18H35O2, charge -1, SMILES CCCCCCCCCCCCCCCCCC(=O)[O-]
- Na(+) (MNXM27; chebi:29101), Na, charge 1, SMILES [Na+]

The same reaction in each source database:
- BiGG FATP3t (Fatty acid electroneutral transport): Sodium [extracellular] + Octadecanoate (n-C18:0) [extracellular] = Sodium [cytosol] + Octadecanoate (n-C18:0) [cytosol]
- VMH FATP3t: Sodium [cytosol] + octadecanoate (n-C18:0) [cytosol] => Sodium [extracellular] + octadecanoate (n-C18:0) [extracellular]
